glyoxal:oxygen oxidoreductase
KEGG reaction R11351

Equation
Glyoxal + H2O + Oxygen <=> Glyoxylate + Hydrogen peroxide

Compounds
  H2O (C00001, H2O)
  Oxygen (C00007, O2)
  Hydrogen peroxide (C00027, H2O2)
  Glyoxylate (C00048, C2H2O3)
  Glyoxal (C14448, C2H2O2)

Substrate-product pairs
  Glyoxylate / Glyoxal (RC03419)

Enzymes
  (methyl)glyoxal oxidase (EC 1.2.3.15)

Cross-references
  RHEA: 33442
